MAPKBP1: innate immunity interactions
Curated in InnateDB. Organism: Homo sapiens.

- MAPKBP1 interacts with CREB1 (physical association; MAPKBP1 dna). chromatin immunoprecipitation array, lymphocyte, chronic myeloid leukemia cell line, PMID 18160048